SynGO synapse annotation of Cacna2d3
GO-CAM causal activity model. Organism: Mus musculus.
Rationale: Figure 8: Presynaptic overexpression of CACNA2D3 (α2δ-3 Calcium Channel) reduced bouton size and vGAT intensity in striatal medium spiny neurons "We found diverging effects of presynaptic α2δ-2 and α2δ-3 on the postsynaptic GABAAR abundance of GABAergic MSNs because α2δ-2 strongly increased and α2δ-3 reduced postsynaptic GABAAR levels (Fig. 8). In contrast to presynaptic α2δ-2 expression, which modulated the postsynaptic composition without apparently affecting the presynaptic side, the effect of α2δ-3 was associated with smaller presynaptic boutons and decreased presynaptic vGAT content. Smaller presynaptic boutons may also explain the reduced GLUR1 content opposite α2δ-3-expressing synapses (Fig. 2). Together, these data suggest that presynaptic α2δ subunits regulate presynaptic differentiation and postsynaptic GABAAR abundance by two independent mechanisms. Although expression of α2δ-3 induces smaller synapses associated with a reduced postsynaptic receptor density, presynaptic α2δ-2 modulates postsynaptic GABAAR abundance but does not affect presynaptic bouton size. Altered expression of mammalian α2δ-3 (Pirone et al., 2014) and its invertebrate homologs (Kurshan et al., 2009; Caylor et al., 2013) has previously been shown to affect the size and morphology of presynaptic boutons of auditory nerve fibers and motoneurons, respectively.". Experimental description: M&M: "Animal procedures for WT BALB/c and 2 mutant mice were performed" "The α2δ-3 knock-out mice (α2δ-3-/-) generated by Deltagen (B6.129P2-Cacna2d3tm1Dgen; Neely et al., 2010) were originally purchased from The Jackson Laboratory and provided by Jutta Engel (Saarland University, Germany). Knock-out was obtained by targeted insertion of a bacterial LacZ cassette into the Cacna2d3 gene such that the endogenous promoter drives the expression of β-galactosidase. The following primers were used for detecting the WT allele (F1-R, 183 bp fragment) and the knock-out allele (F2-R, 331 bp fragment): F1: 5'-TAGAAAAGATGCACTGGTCACCAGG-3', F2: 5'-GGGCCAGCTCATTCCTCCCACTCAT-3', R: 5'-GCAGAAGGCACATTGCCATACTCAC-3' by use of standard PCR conditions (annealing at 63°C for 30 s)."
Gene products: Cacna2d3

Annotated activities:
1. activity of Cacna2d3 [cell-based assay, over expression analysis, super-resolution microscopy: PMID 30683685]
   part of: regulation of presynapse organization (occurs in GABA-ergic synapse (part of striatum)) [PMID 30683685]